Text mining of the figure suggests these Homo sapiens genes: USP14, RAD23B, AHNAK, HUWE1, CBL, NOTCH2, TRIB3, PLCG1, ACOT11, RPS6KA3, ID2, PDGFA, TRIM44, EZH2, TCF4, RRM2, DMD, TP53, E2F8, TXLNA, SERPINE1, MYBL2, DACH1, KIF11, FOXM1, BIRC5, CYP24A1, MCM3, DDR1, SP100, CENPB, CENPA, RING1
Text mining of the figure suggests these Mus musculus genes: Usp14, Rad23b, Ahnak, Huwe1, Cbl, Notch2, Trib3, Plcg1, Acot11, Rps6ka3, Id2, Pdgfa, Trim44, Ezh2, Tcf4, Rrm2, Dmd, E2f8, Txlna, Serpine1, Mybl2, Dach1, Kif11, Foxm1, Birc5, Cyp24a1, Mcm3, Ddr1, Sp100, Cenpb, Cenpa, Ring1

Caption: The potential gene network interacting with TRIM44 was also analyzed using IPA (International Profession Certification Association), and FOXM1-EZH2 signaling is a downstream pathway regulated by TRIM44.
Paper: Knockdown of TRIM44 inhibits the progression of ovarian cancer and is related to the FOXM1-EZH2 signaling pathway. Fanling Meng, et al. Transl Cancer Res. 2022 Feb;11(2):414-425. PMC8904950, F5
Pathway figure: Knockdown of TRIM44 inhibits the progression of ovarian cancer and is related to the FOXM1-EZH2 signaling pathway
